Pathway figure: B-cell receptor signaling pathway
Paper: Comparative High-Resolution Transcriptome Sequencing of Lymphoma Cell Lines and de novo Lymphomas Reveals Cell-Line-Specific Pathway Dysregulation. Leila Taher, et al. Sci Rep. 2018;8:6279. PMC5908872, F5
Possible Homo sapiens genes, matched automatically to the figure's text: BCR, LYN, GRB2, BCL10, CDS1, CA1, SHE

Caption: Pathway analysis of genes differentially expressed in the canine B-cell receptor signaling pathway (“cfa04662”) in the (A) lymphoma and (B) lymphoid cell-line sample groups. The boxes representing the genes are uniformly divided by the number of sample groups–. Sample groups are laid out from left to right as follows: (A) B-cell lymphoma and probable T-cell lymphoma, and (B) CLBL-1, CLBL-1M, GL-1, OSW, and CL-1. The logarithm in base 2 of the fold change relative to controls for the genes involved is indicated in yellow (up-regulated) or blue (down-regulated). White boxes represent genes whose expression was not detected. Fold changes were determined based on the average (regularized-logarithm) transformed expression values generated with the “DESeq2” R/Bioconductor package for each sample group. The “Pathview” R/Bioconductor package was used to generate the graphical representation of the pathway and indicate which genes are differentially regulated.
